Reaction: Cis-octadec-9-enoyl-[acyl-carrier protein] ((9Z)-n-C18:1) + NADP(+) + 2 H2O = Octadecanoyl-ACP (n-C18:0ACP) + O2 + NADPH
Not balanced or not checked.

The same reaction in each source database:
- BiGG: 2 H2O H2O + Nicotinamide adenine dinucleotide phosphate + Cis-octadec-9-enoyl-[acyl-carrier protein] ((9Z)-n-C18:1) = H+ + Nicotinamide adenine dinucleotide phosphate - reduced + O2 O2 + Octadecanoyl-ACP (n-C18:0ACP)

Names: Stearoyl ACP delta-9 desaturase

Source identifiers: BiGG DESAT18a
MetaNetX MNXR155735
